Reaction: 2 Reduced [2Fe-2S] ferredoxin + (5S)-albaflavenol + O2 = 2 Oxidized [2Fe-2S] ferredoxin + albaflavenone + 2 H2O
Not balanced or not checked.

The same reaction in each source database:
- KEGG: (5S)-Albaflavenol + 2 Reduced [2Fe-2S] ferredoxin + 2 H+ + Oxygen <=> Albaflavenone + 2 Oxidized [2Fe-2S] ferredoxin + 2 H2O

Names: (5S)-albaflavenol,reduced-ferredoxin:oxygen oxidoreductase; epi-isozizaene 5-monooxygenase
EC numbers: 1.14.15.39 (epi-isozizaene 5-monooxygenase)
Source identifiers: KEGG R08852
MetaNetX MNXR191326
